ZNF350 (zinc finger protein 350)
Signalling relations curated in SPIKE. Organism: Homo sapiens.

- Downstream: ZNF350 activates (+) TRIM28 by physical interaction [Urrutia 2003, PMID 14519192]
- Downstream: ZNF350 regulates (effect not stated) BRCA1 by physical interaction [Zheng L 2000, PMID 11090615]
- Interacts with: ATF7IP (Y2H) [PMID 15231748]; BRCA1 (IP) [PMID 11090615, 14519192, 16713569]; NEK1 (Y2H) [PMID 14690447]; RNF11 (Y2H) [PMID 14755250]; TRIM28 [PMID 17079232]